Pathway: glycolysis
Organism: Mycoplasmopsis agalactiae (strain NCTC 10123 / CIP 59.7 / PG2) (Mycoplasma agalactiae)

Class: Carbohydrate degradation

Sub-pathway: D-glyceraldehyde 3-phosphate from glycerone phosphate
Step 1 of 1: Triosephosphate isomerase, gene tpiA (MAG5140), UniProt A5IYV3, EC 5.3.1.1
  D-glyceraldehyde 3-phosphate = dihydroxyacetone phosphate [RHEA:18585]
  Location: Cytoplasm
  Function: Involved in the gluconeogenesis. Catalyzes stereospecifically the conversion of dihydroxyacetone phosphate (DHAP) to D-glyceraldehyde-3-phosphate (G3P).
  Evidence for the pathway: by sequence model

Sub-pathway: pyruvate from D-glyceraldehyde 3-phosphate
Step 4 of 5: Enolase, gene eno (MAG3190), UniProt A5IYA8, EC 4.2.1.11
  (2R)-2-phosphoglycerate = phosphoenolpyruvate + H2O [RHEA:10164]
  Cofactors: Mg(2+)
  Location: Cytoplasm. Secreted. Cell surface
  Function: Catalyzes the reversible conversion of 2-phosphoglycerate (2-PG) into phosphoenolpyruvate (PEP). It is essential for the degradation of carbohydrates via glycolysis.
  Evidence for the pathway: by sequence model
